MNXR119936: reaction in the MetaNetX namespace

Reaction: 2 methylsulfanol = (Methanesulfinylsulfanyl)methane + H2O
Mass and charge balanced.
Compounds:
- methylsulfanol (MNXM12263; chebi:48272), CH4OS, charge 0, SMILES [H]OSC([H])([H])[H]
- (Methanesulfinylsulfanyl)methane (MNXM130424; chebi:184354), C2H6OS2, charge 0, SMILES CSS(C)=O
- H2O (WATER; mnx:WATER), H2O, charge 0, SMILES [H]O[H]

The same reaction in each source database:
- MetaCyc RXN-16199: 2 methanesulfenate => dimethyl thiosulfinate + H2O
- ModelSEED rxn47730: 2 methanesulfenate = H2O + dimethyl thiosulfinate
